Organism: Mus musculus
Source: CORUM
Cell line: Schwann cells
Purification: anti bait coimmunoprecipitation; pull down
Reference: PMID 17082460

Subunits (2):
- Pard3 (par-3 family cell polarity regulator): Partitioning defective 3 homolog
- Ngfr (nerve growth factor receptor (TNFR superfamily, member 16)): Tumor necrosis factor receptor superfamily member 16

Complex: Par-3-p75NTR complex
The authors found that Par-3 and p75NTR did not interact in SC/DRG cocultures before the induction of myelination, whereas after induction, Par-3 and p75NTR transiently associated, peaking at 2 days after induction.
Functions: neurogenesis; generation of neurons; cell-cell junction organization; cell-cell junction assembly; neuron differentiation; nervous system development; cell-cell junction; myelination
